Pathway figure: Proposed mechanism
Paper: The Response of Caenorhabditis elegans to Hydrogen Sulfide and Hydrogen Cyanide. Mark W. Budde, et al. Genetics. 2011 Oct;189(2):521-532. PMC3189795, F8
Automatic matches of the figure's words to Caenorhabditis elegans gene names (unchecked): ethe-1, sqrd-1, hif-1, cysl-2, cysl-1

Caption: Proposed mechanism. Both H2S and HCN can inhibit electron transport. Electron transport inhibition causes induction of HIF-1 activity resulting in high expression of SQRD-1 and CYSL-2. SQRD-1 catalyzes the first step in the H2S-oxidation pathway, ultimately resulting in production of sulfate and thiosulfate. CYSL-2 catalyzes the first step in the HCN assimilation pathway, producing H2S. The resultant H2S is detoxified by CYSL-1.
